A drug

[Properties]
* Formula: C19H19N
* Exact mass: 261.1518
* Mol weight: 261.36

[Efficacy]
* Antidepressant, alpha2-Adrenergic receptor antagonist

[Targets]
* ADRA2

[Pathways of the targets]
* Neuroactive ligand-receptor interaction (hsa04080)

[Interactions]
* Drug interaction

[Class]
* Cardiovascular agent
* DG01466  Adrenergic receptor antagonist
* DG01465  alpha-Adrenergic receptor antagonist
* DG01460  alpha2-Adrenergic receptor antagonist
* Neuropsychiatric agent
* DG01729  Tetracyclic antidepressant
* DG03077  Noradrenergic and specific serotonergic antidepressant (NaSSA)

Name of this drug: Setiptiline (INN)
KEGG drug D08511

[Classification]
* Drug groups > Cardiovascular agent > DG01466  Adrenergic receptor antagonist > DG01465  alpha-Adrenergic receptor antagonist > DG01460  alpha2-Adrenergic receptor antagonist > DG01231  Setiptiline
* Drug groups > Neuropsychiatric agent > DG01729  Tetracyclic antidepressant > DG01231  Setiptiline
* Drug groups > Neuropsychiatric agent > DG03077  Noradrenergic and specific serotonergic antidepressant (NaSSA) > DG01231  Setiptiline
* Target-based classification of drugs > G Protein-coupled receptors > Rhodopsin family > Adrenaline > ADRA2

[Comment]
* Chemical structure group: DG01231
* Product (DG01231): D02034<JP>

[Cross-references]
* CAS: 57262-94-9
* PubChem: 96025196
* PDB-CCD: WOQ[PDBj]
* LigandBox: D08511
* NIKKAJI: J22.942C
